Linoleic Acids, Conjugated
Mus musculus, Comparative Toxicogenomics Database, MeSH D044243

Linoleic Acids, Conjugated results in decreased expression of protein:
- Il6, Ins1, Lep, Tnf (PMID 16933788)
- Adipoq (PMID 17322064)
- Bcl2 (PMID 20155912)

Linoleic Acids, Conjugated results in increased expression of mRNA:
- Adgre1, Apoc2, Cd68, Pparg, Scd1 (PMID 17322064)

Linoleic Acids, Conjugated results in increased expression of protein:
- Adgre1, Lep (PMID 17322064)
- Bax, Casp8 (PMID 20155912)

Linoleic Acids, Conjugated results in decreased expression of mRNA:
- Adipor2, Cd36, Lpl (PMID 17322064)

Linoleic Acids, Conjugated results in increased activity of protein:
- Casp3 (PMID 20155912)

Interactions in context:
- Rosiglitazone inhibits the reaction [Linoleic Acids, Conjugated results in decreased expression of ADIPOR2 mRNA] (PMID 17322064)
- Rosiglitazone inhibits the reaction [Linoleic Acids, Conjugated results in decreased expression of CD36 mRNA] (PMID 17322064)
- [Chromium co-treated with Linoleic Acids, Conjugated] results in decreased expression of IL6 protein (PMID 16933788)
- [Linoleic Acids, Conjugated co-treated with Chromium] results in decreased expression of INS1 protein (PMID 16933788)
- [Linoleic Acids, Conjugated co-treated with Chromium] results in decreased expression of LEP protein (PMID 16933788)
- Rosiglitazone inhibits the reaction [Linoleic Acids, Conjugated results in decreased expression of LPL mRNA] (PMID 17322064)
- Linoleic Acids, Conjugated binds to and results in increased activity of PPARA protein (PMID 16731579)
- Linoleic Acids, Conjugated binds to and results in increased activity of PPARB protein (PMID 16731579)
- Linoleic Acids, Conjugated binds to and results in increased activity of RXRA protein (PMID 16731579)
